# ESCRT-0 complex
Type: complex
Organism: Homo sapiens
Identifier: SIGNOR-C609
Members: STAM, HGS

Targets:
- ESCRT-0 complex (complex) up-regulates the quantity of ESCRT-I complex, VPS37A-UBAP1 variant (complex) by binding. PMID 22361144